Pathway figure: Conserved mechanism used by insect-borne plant viruses to interrupt the JAZ-MYC hub
Paper: Manipulation of Jasmonate Signaling by Plant Viruses and Their Insect Vectors. Xiujuan Wu, et al. Viruses. 2020 Feb;12(2):148. PMC7077190, F2
Candidate Homo sapiens genes, from OCR of the figure and alias matching: ZNF346, COL1A1, COL1A2, MYC, RPS27A, C2

Caption: A conserved mechanism used by insect-borne plant viruses to interrupt the JAZ-MYC hub. Viral effectors attenuate the JAZ-MYC hub to interfere with plant defenses against insect vectors, thus manipulating the vector’s feeding behavior to promote viral spread. The 2b protein of the Cucumber mosaic virus (CMV) directly interacts with JAZ proteins and protects JAZs from degradation, thereby attenuating the JA signaling pathway to be activated. The C2 protein from the Tomato yellow leaf curl virus (TYLCV) interacts with plant ubiquitin RPS27A to suppress JAZ1 degradation and activation of the JA pathway. The viral genetic factor βC1 of the Tomato yellow leaf curl China virus (TYLCCNV) disrupts the transcriptional activity of MYC2, thus compromising activation of the MYC2-regulated chemical defense against insects. The nonstructural proteins (NSs) of orthotospoviruses manipulate JA-mediate defenses through direct interaction with MYC2. These dysfunctions of JAZ-MYC hub lead to enhanced insect vectors performance on plants.
